hsa-miR-4534
Homo sapiens, miRTarBase

Content: experimentally tested microRNA to target interactions; genes are those of the organism named

Weak evidence from HITS-CLIP, PMID 19536157 (8):
VPS53 PDIA3 GLUL UCHL3 SPTLC3 H2BC26 PGM2L1 SLC9A8

Weak evidence from HITS-CLIP, PMID 21572407 (3):
RFK, RRP7A, ORAI2

Weak evidence from HITS-CLIP, PMID 22927820 (2):
ACOT9 GJD2

Weak evidence from HITS-CLIP, PMID 23313552 (8):
- ZSWIM7 (zinc finger SWIM-type containing 7)
- LRTOMT (leucine rich transmembrane and O-methyltransferase domain containing)
- WDR13 (WD repeat domain 13)
- MLLT1 (MLLT1 super elongation complex subunit)
- OLA1 (Obg like ATPase 1)
- PER2 (period circadian regulator 2)
- TMEM70 (transmembrane protein 70)
- IHO1 (interactor of HORMAD1 1)

Weak evidence from HITS-CLIP, PMID 23824327 (46):
- ADAMTS4 (ADAM metallopeptidase with thrombospondin type 1 motif 4)
- ALG14 (ALG14 UDP-N-acetylglucosaminyltransferase subunit)
- ANKRD9 (ankyrin repeat domain 9)
- C1orf50 (chromosome 1 open reading frame 50)
- C2orf15 (chromosome 2 open reading frame 15)
- CCR6 (C-C motif chemokine receptor 6)
- DCTN6 (dynactin subunit 6)
- DIS3 (DIS3 exosome endoribonuclease and 3'-5' exoribonuclease)
- ELP2 (elongator acetyltransferase complex subunit 2)
- EMC3 (ER membrane protein complex subunit 3)
- FGD6 (FYVE, RhoGEF and PH domain containing 6)
- FSD2 (fibronectin type III and SPRY domain containing 2)
- GALNT6 (polypeptide N-acetylgalactosaminyltransferase 6)
- GARIN1A (golgi associated RAB2 interactor 1A)
- GPR155 (G protein-coupled receptor 155)
- GTF2H5 (general transcription factor IIH subunit 5)
- HYCC2 (hyccin PI4KA lipid kinase complex subunit 2)
- HYPK (huntingtin interacting protein K)
- IKZF3 (IKAROS family zinc finger 3)
- IL10RB (interleukin 10 receptor subunit beta)
- JPH2 (junctophilin 2)
- KIAA0930 (KIAA0930)
- LRAT (lecithin retinol acyltransferase)
- LRRC2 (leucine rich repeat containing 2)
- MAP1LC3B (microtubule associated protein 1 light chain 3 beta)
- MYCBP (MYC binding protein)
- NUBPL (NUBP iron-sulfur cluster assembly factor, mitochondrial)
- NUDT3 (nudix hydrolase 3)
- OCIAD2 (OCIA domain containing 2)
- PRR23A (proline rich 23A)
- RBMS2 (RNA binding motif single stranded interacting protein 2)
- RPL7L1 (ribosomal protein L7 like 1)
- RUNDC1 (RUN domain containing 1)
- SCN2B (sodium voltage-gated channel beta subunit 2)
- SEMA7A (semaphorin 7A (JohnMiltonHagen blood group))
- SKAP2 (src kinase associated phosphoprotein 2)
- SLC25A16 (solute carrier family 25 member 16)
- SLC25A33 (solute carrier family 25 member 33)
- SLC35F6 (solute carrier family 35 member F6)
- THAP1 (THAP domain containing 1)
- TIMM8A (translocase of inner mitochondrial membrane 8A)
- UBE2V2 (ubiquitin conjugating enzyme E2 V2)
- ZNF429 (zinc finger protein 429)
- ZNF440 (zinc finger protein 440)
- ZNF573 (zinc finger protein 573)
- ZNF675 (zinc finger protein 675)

Weak evidence from HITS-CLIP, PMID 24906430 (1):
ANG

Weak evidence from HITS-CLIP, PMID 27418678 (32):
ANKS4B, ARFGEF3, ATAD3C, ATP5PB, CALCOCO2, CERS4, CLDN19, ELMOD1, EPB42, EPS8, FAXC, GLB1L, GMEB1, HOOK3, HSPA4L, MAGT1, MCOLN2, NFKBIB, OSTF1, POLR3A, PRELID2, RAB40B, SNX2, STAR, SWSAP1,
TECPR1, ZBTB37, ZBTB8A, ZC2HC1C, ZNF426, ZNF708, ZNF878

Weak evidence from PAR-CLIP, HITS-CLIP, PMID 21572407 (1):
ZNF485

Weak evidence from PAR-CLIP, PMID 20371350 (8):
- ALDOA (aldolase, fructose-bisphosphate A)
- KLK10 (kallikrein related peptidase 10)
- PRPS1L1 (phosphoribosyl pyrophosphate synthetase 1 like 1)
- CRKL (CRK like proto-oncogene, adaptor protein)
- ARPC3 (actin related protein 2/3 complex subunit 3)
- RELA (RELA proto-oncogene, NF-kB subunit)
- PLAGL2 (PLAG1 like zinc finger 2)
- LLPH (LLP homolog, long-term synaptic facilitation factor)

Weak evidence from PAR-CLIP, PMID 21572407 (6):
- CGAS (cyclic GMP-AMP synthase)
- KNSTRN (kinetochore localized astrin (SPAG5) binding protein)
- RAF1 (Raf-1 proto-oncogene, serine/threonine kinase)
- TNRC6A (trinucleotide repeat containing adaptor 6A)
- UTP6 (UTP6 small subunit processome component)
- YARS1 (tyrosyl-tRNA synthetase 1)

Weak evidence from PAR-CLIP, PMID 22012620 (6):
- IFTAP (intraflagellar transport associated protein)
- PABPN1L (PABPN1 like, cytoplasmic)
- SULT1B1 (sulfotransferase family 1B member 1)
- TCN2 (transcobalamin 2)
- TM4SF5 (transmembrane 4 L six family member 5)
- TRIM56 (tripartite motif containing 56)

Weak evidence from PAR-CLIP, PMID 22100165 (2):
CAPZA1, GNA13

Weak evidence from PAR-CLIP, PMID 23446348 (9):
- ABCA6 (ATP binding cassette subfamily A member 6)
- KAT6A (lysine acetyltransferase 6A)
- MAPK1IP1L (mitogen-activated protein kinase 1 interacting protein 1 like)
- MED28 (mediator complex subunit 28)
- SLC35E1 (solute carrier family 35 member E1)
- SLC37A4 (solute carrier family 37 member 4)
- TIGIT (T cell immunoreceptor with Ig and ITIM domains)
- TRAF3IP2 (TRAF3 interacting protein 2)
- TUBA1B (tubulin alpha 1b)

Weak evidence from PAR-CLIP, PMID 23592263 (40):
- ALDH9A1 (aldehyde dehydrogenase 9 family member A1)
- ANK1 (ankyrin 1)
- ANKRD40 (ankyrin repeat domain 40)
- ARL14EP (ARF like GTPase 14 effector protein)
- ARL5B (ARF like GTPase 5B)
- AVL9 (AVL9 cell migration associated)
- BCL9L (BCL9 like)
- CALR (calreticulin)
- CAMK2A (calcium/calmodulin dependent protein kinase II alpha)
- CCDC117 (coiled-coil domain containing 117)
- CEP97 (centrosomal protein 97)
- CTNND1 (catenin delta 1)
- ENPP5 (ectonucleotide pyrophosphatase/phosphodiesterase family member 5)
- FN3K (fructosamine 3 kinase)
- H6PD (hexose-6-phosphate dehydrogenase/glucose 1-dehydrogenase)
- HLA-A (major histocompatibility complex, class I, A)
- HSD11B1L (hydroxysteroid 11-beta dehydrogenase 1 like)
- KCND3 (potassium voltage-gated channel subfamily D member 3)
- MAP2K4 (mitogen-activated protein kinase kinase 4)
- MAPK13 (mitogen-activated protein kinase 13)
- MIEF1 (mitochondrial elongation factor 1)
- PLXND1 (plexin D1)
- POFUT2 (protein O-fucosyltransferase 2)
- PPP2R1B (protein phosphatase 2 scaffold subunit Abeta)
- RRM2 (ribonucleotide reductase regulatory subunit M2)
- SET (SET nuclear proto-oncogene)
- SLC25A28 (solute carrier family 25 member 28)
- SLC25A36 (solute carrier family 25 member 36)
- SLC71A2 (solute carrier family 71 member 2)
- SMYD1 (SET and MYND domain containing 1)
- SRGAP1 (SLIT-ROBO Rho GTPase activating protein 1)
- SUMO1 (small ubiquitin like modifier 1)
- TFDP1 (transcription factor Dp-1)
- TMEM214 (transmembrane protein 214)
- TMOD3 (tropomodulin 3)
- TNRC18P2 (trinucleotide repeat containing 18 pseudogene 2)
- VASH1 (vasohibin 1)
- VPS37C (VPS37C subunit of ESCRT-I)
- XPNPEP3 (X-prolyl aminopeptidase 3)
- ZNF843 (zinc finger protein 843)

Weak evidence from PAR-CLIP, PMID 26701625 (22):
REPIN1, SH3BGRL3, SLC39A11, NIBAN2, NFIC, NFE2L1, GPRC5A, MLF2, PACS1, PKM, NIPA2, FOSL1, SPATA2, NAB2, POFUT4, TRMU, PIP4K2C, MSN, CDK6, IFNLR1, ARL2, KDM2A

Weak evidence from PAR-CLIP, PMID 27292025 (11):
- KRTAP9-6 (keratin associated protein 9-6)
- ZNF347 (zinc finger protein 347)
- DOCK11 (dedicator of cytokinesis 11)
- TTC22 (tetratricopeptide repeat domain 22)
- HEATR5A (HEAT repeat containing 5A)
- APOBEC4 (apolipoprotein B mRNA editing enzyme catalytic polypeptide like 4)
- MRPS21 (mitochondrial ribosomal protein S21)
- KCTD21 (potassium channel tetramerization domain containing 21)
- REEP3 (receptor accessory protein 3)
- MYDGF (myeloid derived growth factor)
- RNF125 (ring finger protein 125)
